MNXR201256: Kdo2-lipid IVA acyltransferase

Reaction: a fatty acyl-[ACP] (MNXM1090837) + an alpha-Kdo-(2->4)-alpha-Kdo-(2->6)-lipid IVA (MNXM1133694) = holo-[ACP] (MNXM1091285) + an alpha-Kdo-(2->4)-alpha-Kdo-(2->6)-(acyl)-lipid IVA (MNXM1133695)
Not balanced or not checked.
Compounds:
- a fatty acyl-[ACP] (MNXM1090837; rheaG:14125)
- an alpha-Kdo-(2->4)-alpha-Kdo-(2->6)-lipid IVA (MNXM1133694; chebi:176429), C40H56N2O37P2*4, charge -6, SMILES [*][C@@H](O)CC(=O)N[C@H]1[C@H](OC[C@H]2O[C@H](OP(=O)([O-])[O-])[C@H](NC(=O)C[C@@H]([*])O)[C@@H](OC(=O)C[C@@H]([*])O)[C@@H]2O)O[C@H](CO[C@]2(C(=O)[O-])C[C@@H](O[C@]3(C(=O)[O-])C[C@@H](O)[C@@H](O)[C@@H]([C@H](O)CO)O3)[C@@H](O)[C@@H]([C@H](O)CO)O2)[C@@H](OP(=O)([O-])[O-])[C@@H]1OC(=O)C[C@@H]([*])O
- holo-[ACP] (MNXM1091285; rheaG:9685)
- an alpha-Kdo-(2->4)-alpha-Kdo-(2->6)-(acyl)-lipid IVA (MNXM1133695; chebi:176430), C41H55N2O38P2*5, charge -6, SMILES [*]C(=O)O[C@H]([*])CC(=O)N[C@H]1[C@H](OC[C@H]2O[C@H](OP(=O)([O-])[O-])[C@H](NC(=O)C[C@@H]([*])O)[C@@H](OC(=O)C[C@@H]([*])O)[C@@H]2O)O[C@H](CO[C@]2(C(=O)[O-])C[C@@H](O[C@]3(C(=O)[O-])C[C@@H](O)[C@@H](O)[C@@H]([C@H](O)CO)O3)[C@@H](O)[C@@H]([C@H](O)CO)O2)[C@@H](OP(=O)([O-])[O-])[C@@H]1OC(=O)C[C@@H]([*])O
EC numbers: 2.3.1.241 (Kdo2-lipid IVA acyltransferase)

The same reaction in each source database:
- Rhea 69396: an alpha-Kdo-(2->4)-alpha-Kdo-(2->6)-lipid IVA + a fatty acyl-[ACP] = an alpha-Kdo-(2->4)-alpha-Kdo-(2->6)-(acyl)-lipid IVA + holo-[ACP]
